MNXR162379: Photosystem II

Reaction: Photons with 680nm wavelength + PSII reaction center P680 + Internal bound plastoquinone of the Photosystem II = Positive charged reaction centre of the Photosystem II + Internal bound semiquinone radical of the Photosystem II
Not balanced or not checked.
Compounds:
- Photons with 680nm wavelength (MNXM1092938; biggM:e680)
- PSII reaction center P680 (MNXM1093508; biggM:p680)
- Internal bound plastoquinone of the Photosystem II (MNXM1094085; biggM:qa)
- Positive charged reaction centre of the Photosystem II (MNXM1093510; biggM:p680p)
- Internal bound semiquinone radical of the Photosystem II (MNXM1094086; biggM:qan)

The same reaction in each source database:
- BiGG PSIIa (Photosystem II): Positive charged reaction centre of the Photosystem II + Internal bound semiquinone radical of the Photosystem II = Photons with 680nm wavelength + PSII reaction center P680 + Internal bound plastoquinone of the Photosystem II
